Class: enzyme

Ligands:
- Approved drug: mitapivat (allosteric modulator, activation; pEC50 7.0; human)
- DASA-58 (activator, activation; human; PMID 21958545)
- DMAMCL (activator, activation, selective; human; PMID 29641204)
- TEPP-46 (activator, activation; human; PMID 20451379)
- compound 16 [PMID: 31977207] (activator, activation; pEC50 7.8; human; PMID 31977207)
- compound 24 [PMID: 36723914] (allosteric modulator, inhibition; pIC50 6.9; human; PMID 36723914)
- compound 1 [PMID: 31465224] (inhibitor, inhibition; pIC50 6.6; human; PMID 31465224)
- compound 3k [PMID: 28688274] (inhibitor, inhibition; pIC50 5.5; human; PMID 28688274)

Target: pyruvate kinase M1/2
Family: Pyruvate kinases (EC 2.7.1.40)
Genes: human PKM; mouse Pkm; rat Pkm